Organism: Homo sapiens
Source: DisGeNet, disease

Members (3):
1. CNTNAP2, NRXN1, TCF4

Category: PITT-HOPKINS SYNDROME